Equation: a sphingoid base + hexadecanoyl-CoA = an N-hexadecanoyl-sphingoid base + CoA + H(+)
Left side:
- a sphingoid base [sphingoid base(1+)]: CHEBI:84410; formula C3H9NO2R, charge 1; SMILES *[C@@H](O)[C@@H]([NH3+])CO
- hexadecanoyl-CoA [palmitoyl-CoA(4−)]: CHEBI:57379; formula C37H62N7O17P3S, charge -4; SMILES CCCCCCCCCCCCCCCC(=O)SCCNC(=O)CCNC(=O)[C@H](O)C(C)(C)COP(=O)([O-])OP(=O)([O-])OC[C@H]1O[C@@H](n2cnc3c(N)ncnc32)[C@H](O)[C@@H]1OP(=O)([O-])[O-]
Right side:
- an N-hexadecanoyl-sphingoid base [N-palmitoyl-sphingoid base]: CHEBI:144703; formula C19H38NO3R, charge 0; SMILES [1*][C@@H](O)[C@H](CO)NC(=O)CCCCCCCCCCCCCCC
- CoA [coenzyme A(4−)]: CHEBI:57287; formula C21H32N7O16P3S, charge -4; SMILES CC(C)(COP(=O)([O-])OP(=O)([O-])OC[C@H]1O[C@@H](n2cnc3c(N)ncnc32)[C@H](O)[C@@H]1OP(=O)([O-])[O-])[C@@H](O)C(=O)NCCC(=O)NCCS
- H(+) [hydron]: CHEBI:15378; formula H, charge 1; SMILES [H+]
Reaction SMILES (left to right): *[C@@H](O)[C@@H]([NH3+])CO.CCCCCCCCCCCCCCCC(=O)SCCNC(=O)CCNC(=O)[C@H](O)C(C)(C)COP(=O)([O-])OP(=O)([O-])OC[C@H]1O[C@@H](N2C=NC3=C2N=CN=C3N)[C@H](O)[C@@H]1OP(=O)([O-])[O-]>>[1*][C@@H](O)[C@H](CO)NC(=O)CCCCCCCCCCCCCCC.CC(C)(COP(=O)([O-])OP(=O)([O-])OC[C@H]1O[C@@H](N2C=NC3=C2N=CN=C3N)[C@H](O)[C@@H]1OP(=O)([O-])[O-])[C@@H](O)C(=O)NCCC(=O)NCCS.[H+]
Status: approved, chemically balanced.
Specific form of: a sphingoid base + a fatty acyl-CoA = an N-acyl-sphingoid base + CoA + H(+) (RHEA:53424)
General form of 7 reaction(s):
- sphinganine + hexadecanoyl-CoA = N-hexadecanoylsphinganine + CoA + H(+) (RHEA:36539)
- sphing-4-enine + hexadecanoyl-CoA = N-hexadecanoylsphing-4-enine + CoA + H(+) (RHEA:36687)
- hexadecasphinganine + hexadecanoyl-CoA = N-hexadecanoylhexadecasphinganine + CoA + H(+) (RHEA:43040)
- sphinga-4E,14Z-dienine + hexadecanoyl-CoA = N-hexadecanoyl-sphinga-4E,14Z-dienine + CoA + H(+) (RHEA:63888)
- (4R)-hydroxysphinganine + hexadecanoyl-CoA = N-hexadecanoyl-(4R)-hydroxysphinganine + CoA + H(+) (RHEA:64008)
- sphinga-(4E,8E)-dienine + hexadecanoyl-CoA = N-hexadecanoylsphinga-(4E,8E)-dienine + CoA + H(+) (RHEA:65620)
- sphinga-(4E,8Z)-dienine + hexadecanoyl-CoA = N-hexadecanoylsphinga-(4E,8Z)-dienine + CoA + H(+) (RHEA:65624)

Enzymes curated in Swiss-Prot (5 proteins, 3 organisms):
- Arabidopsis thaliana (Mouse-ear cress): LOH2 (Q9LJK3; physiological direction left-to-right; experimental; PMID:21666002, PMID:21883234, PMID:26635357)
- Homo sapiens (Human): CERS6 (Q6ZMG9; physiological direction left-to-right; experimental; PMID:17977534, PMID:23530041, PMID:26887952, PMID:31916624, PMID:39528795); CERS5 (Q8N5B7; physiological direction left-to-right; experimental; PMID:16951403, PMID:18541923, PMID:22144673, PMID:22661289, PMID:23530041, PMID:26887952, PMID:29632068, PMID:31916624)
- Mus musculus (Mouse): Cers6 (Q8C172; physiological direction left-to-right; experimental; PMID:15823095, PMID:18541923, PMID:31150623); Cers5 (Q9D6K9; physiological direction left-to-right; experimental; PMID:12912983, PMID:15772421, PMID:15823095, PMID:17977534)

Literature: PMID:16100120, PMID:15772421, PMID:15823095

Enzyme classification: EC 2.3.1.291, sphingoid base N-palmitoyltransferase
Rhea entry RHEA:61472.
